Pathway figure: Enzymatic pathways of the biosynthesis and degradation of the two main endocannabinoids, anandamide and 2-arachidonoylglycerol
Paper: Should peripheral CB1 cannabinoid receptors be selectively targeted for therapeutic gain?. George Kunos, et al. Trends Pharmacol Sci. ;30(1):1-7. PMC2748782, F1

Caption: Enzymatic pathways of the biosynthesis and degradation of the two main endocannabinoids, anandamide and 2-arachidonoylglycerol. Note that both endocannabinoids can be generated by multiple, parallel biosynthetic pathways, whereas their enzymatic degradation occurs predominantly through a single, selective pathway. Selective inhibition of the degrading enzymes FAAH and MGL might have therapeutic potential in conditions where an increase in endocannabinoid tone is desirable.
